A pathway in Homo sapiens.

How the pathway is wired (the order is not curated; it follows the arrows of the diagram):
1. (MIR29A (KIR2DS2), MIR29B1, MIR29B2, MIR29C) -| DNMTs
2. (MIR29A (KIR2DS2), MIR29B1, MIR29B2, MIR29C) -| CDC42 (PMID 19079265)
3. (MIR29A (KIR2DS2), MIR29B1, MIR29B2, MIR29C) -| PIK3R1
4. (MIR29A (KIR2DS2), MIR29B1, MIR29B2, MIR29C) -| TTP
5. DNMTs -> CpG hypermethylation
6. CpG hypermethylation -| (MIR148A, MIR148B)
7. CpG hypermethylation -| (MIR34A, MIR34B, MIR34C)
8. (MIR148A, MIR148B) -| DNMTs
9. (MIR34A, MIR34B, MIR34C) -| MYC (PMID 19696787, 19461653)
10. (MIR34A, MIR34B, MIR34C) -| CDK6
11. (MIR34A, MIR34B, MIR34C) -| E2F3
12. MYC -| (MIRLET7A1, MIRLET7A2, MIRLET7A3, MIRLET7B, MIRLET7C, MIRLET7D, MIRLET7E, MIRLET7F1, MIRLET7F2, MIRLET7G); (MIRLET7A1, MIRLET7A2, MIRLET7A3, MIRLET7B, MIRLET7C, MIRLET7D, MIRLET7E, MIRLET7F1, MIRLET7F2, MIRLET7G) -| MYC
13. (MIRLET7A1, MIRLET7A2, MIRLET7A3, MIRLET7B, MIRLET7C, MIRLET7D, MIRLET7E, MIRLET7F1, MIRLET7F2, MIRLET7G) -| Metastasis
14. CDK6 -> Metastasis
15. E2F3 -> Metastasis
16. CDC42 -| TP53
17. TP53 -> (MIR34A, MIR34B, MIR34C)
18. PIK3R1 -| TP53
19. TTP -| Metastasis
20. (MIR101-1, MIR101-2) -| E2H2 (PMID 20371350)
21. E2H2 -> CpG hypermethylation
22. E2H2 -> Metastasis

Members (27): KIR2DS2, MYC, CDC42, CDK6, TP53, E2F3, MIR34A, MIR148A, MIRLET7A1, PIK3R1, MIR148B, MIR101-1, MIR101-2, MIR34B, MIR34C, MIR29B1, MIR29B2, MIR29C, MIRLET7A2, MIRLET7A3, MIRLET7B, MIRLET7C, MIRLET7D, MIRLET7E, MIRLET7F1, MIRLET7F2, MIRLET7G

Pathway name: Metastatic brain tumor
Homo sapiens pathway, WikiPathways WP2249
Classified as: disease pathway; disease of cellular proliferation

Interaction between microRNAs (miRNAs) and abnormal methylation to control metastasis.
Tumor growth and metastasis formation through down regulation of their oncogenic targets such as MYC, E2F3 and cyclin-dependent kinase(CDK6).

Proteins on this pathway have targeted assays available via the CPTAC Assay Portal

Notes on components:
- PIK3R1: "P85A_HUMAN" originally
References:
- Park SY et al. (2009) miR-29 miRNAs activate p53 by targeting p85 alpha and CDC42. Nat Struct Mol Biol. PMID 19079265
- Hafner M et al. (2010) Transcriptome-wide identification of RNA-binding protein and microRNA target sites by PAR-CLIP. Cell. PMID 20371350
- Christoffersen NR et al. (2010) p53-independent upregulation of miR-34a during oncogene-induced senescence represses MYC. Cell Death Differ. PMID 19696787
- Hermeking H (2010) The miR-34 family in cancer and apoptosis. Cell Death Differ. PMID 19461653